KCTD13: pathway-derived functional interactions
Reactome functional interaction network. Organism: Homo sapiens.

- KCTD13 is functionally linked, without direction, to [same complex, shared input] RND2, RND3.